Proposed stepwise pathway for enantio- and diastereoenriched enzymatic cyclopropanation
Enantio- and Diastereoenriched Enzymatic Synthesis of 1,2,3-Polysubstituted Cyclopropanes from (Z/E)-Trisubstituted Enol Acetates. Runze Mao, et al. Res Sq. 2023 Apr 12:rs.3.rs-2802333. PMC10120758, F5

(A) Calculated energy diagram for cyclopropanation (standard heme model at the B3LYP-D3(BJ)-CPCM(Et2O)/def2-TZVP//B3LYP-D3(BJ)/def2-SVP level of theory; energies are Gibbs free energies in kcal mol−1; superscripts correspond to the spin state; distances are given in Å); (B) Molecular dynamics simulations on the iron-carbene intermediate; (C) A proposed catalytic cycle of the biocatalytic cyclopropanation.
